Organism: Saccharomyces cerevisiae S288C
EC: 2.8.1.1
Location: Mitochondrion
General function: Inorganic ion transport and metabolism
Specific function: Thiosulfate + cyanide = sulfite + thiocyanate

## Metabolites
Cyanide; Sulfite; Thiosulfate; Thiocyanate

## References
PMID 9169874, PMID 17322287, PMID 14562095, PMID 14562106, PMID 14576278

Protein: Putative thiosulfate sulfurtransferase FMP31, mitochondrial (FMP31, YOR286W, UniProt Q08742); also called Found in mitochondrial proteome protein 31